Pathway figure: The stromal chaperone system
Paper: Import of Soluble Proteins into Chloroplasts and Potential Regulatory Mechanisms. Inga Sjuts, et al. Front Plant Sci. 2017;8:168. PMC5296341, F3
Text mining of the figure suggests these Homo sapiens genes: TRAP1, WDTC1, HSP90B1, HSP90AB1, HSP90AA1

Caption: The stromal chaperone system. Two different models have been hypothesized concerning the main import motor of the chaperones. One model (A) involves a secondary function of Hsp93, assuming that this protein acts mainly in the quality control pathway by degrading mistargeted or wrongly folded proteins. In this model the main energy is consumed by Hsp70 and not by Hsp93 (). A recent study suggest that Hsp93 interacts subsequently with incoming preprotein at the N-terminal cTP, whereas Hsp70 binds to the mature parts of the protein (). This enable the two chaperone systems to interact at least partially in parallel with the preproteins. After completing of the import by processing the cTP, proteins are folded with the help of various chaperones like Cpn60 and Hsp70 (B).
